A KEGG ortholog group

[Functional classification]
  KEGG Orthology (KO) > Not Included in Pathway or Brite > Unclassified: metabolism > Enzymes with EC numbers
  Enzymes > 1. Oxidoreductases > 1.1  Acting on the CH-OH group of donors > 1.1.1  With NAD+ or NADP+ as acceptor > 1.1.1.387  this ortholog

The ortholog described above: L-serine 3-dehydrogenase (NAD+)
KEGG ortholog K19711
EC: 1.1.1.387

[Genes in model organisms]
  Pseudomonas aeruginosa PAO1: PA0743

[Cross-references]
  COG: COG2084

[References]
  Tchigvintsev A et al. Biochemical and structural studies of uncharacterized protein PA0743 from Pseudomonas aeruginosa revealed NAD+-dependent L-serine dehydrogenase. J Biol Chem 287:1874-83 (2012) doi:10.1074/jbc.M111.294561
